Organism: Homo sapiens

Complexes listed under this subunit:
- [this subunit] x2 [PDB; PDB:1ic1, PDB:1p53]
- [this subunit] x2, ITGAL x2 [PDB; PDB:1mq8, PDB:3tcx]

Subunit: ICAM1